PRD-type regulators

Organism: Bacillus subtilis 168
Source: SubtiWiki functional category

Genes and their functions:
- glcT (BSU_13880): control of glucose uptake
   product: transcriptional antiterminator of the ptsG-ptsH-ptsI operon
   reaction: transcription antiterminator , RNA-binding protein, binds the ptsG RAT sequence
   modification: phosphorylation (His104)
- levR (BSU_27080): regulation of levan and fructose utilization
   product: transcriptional activator, PRD-type (for sigL-dependent promoter)
   reaction: binding to the upstream activating sequence in front of the levD gene results in activation of transcription of the levD-levE-levF-levG-sacC operon, bining occurs in the presence of fructose
   modification: phosphorylation (His503, His582, His866) (according to Swiss-Prot)
   localization: cytoplasm (according to Swiss-Prot)
- licR (BSU_38600): regulation of lichenan utilization
   product: transcriptional activator, PRD-type
   EC: 2.7.1.69
   modification: phosphorylation (His219, His278, His333, His392, Cys413, His559) (according to Swiss-Prot)
- licT (BSU_39080): control of beta-glucan and beta-glucoside utilization
   product: transcriptional antiterminator (BglG family)
   reaction: binding to the mRNAs of bglS and the bglP-bglH operon, causes transcription antitermination (in presence of salicin and absence of glucose)
   modification: phosphorylation at His-100 in PRD-1 by phosphorylated bglP, inhibits LicT antitermination activity; phosphorylation at His-207 and/or His-269 in PRD-2 by His-P-HPr, stimulates LicT antitermination activity
   localization: cytoplasm, even distribution in the absence of the inducer salicin, subpolar localization in the presence of salicin [PMID 23475962]
- manR (BSU_12000): regulation of mannose utilization
   product: transcriptional activator, PRD-type
   reaction: D-mannose + Nπ-phospho-L-histidyl-[protein] => D-mannose 6-phosphate + L-histidyl-[protein] (according to UniProt)
   modification: phosphorylation by manP inactivates manR (in the absence of mannose), phosphorylation by HPr stimluates manR [PMID 20139185]
- mtlR (BSU_04160): regulation of mannitol utilization
   product: transcriptional activator, PRD-type
   reaction: binding to the promoter region of the mtlA-mtlF-mtlD operon and activation of expression
   effectors: activity is stimulated by ptsH-dependent phosphorylation in PRD2 (mechnism of carbon catabolite repression) [PMID 20444094]; activity is inhibited by mtlF-dependent phosphorylation in the EIIB(Gat)-like domain on Cys-419 (this prevents activity in the absence of mannitol and allows induction in presence of mannitol) [PMID 20444094]
   modification: phosphorylated on His-342 and/or His-399 by ptsH [PMID 20444094]; phosphorylation on His-599 by mtlA [PMID 20444094]; phosphorylation on Cys-419 by mtlF [PMID 20444094]
   localization: upon interaction with non-phosphorylated mtlA, the active mtlR localizes to the membrane [PMID 23279188]
- sacT (BSU_38070): regulation of sucrose utilization
   product: transcriptional antiterminator
   reaction: binding to the mRNA of the sacP-sacA operon, causes transcription antitermination (in presence of sucrose and absence of glucose)
   modification: Phosphorylated and inactivated by sacP (EIIScr) (according to Swiss-Prot)
- sacY (BSU_38420): regulation of sucrose utilization
   product: transcriptional antiterminator
   reaction: binding to the mRNA of sacB (sacB leader RNA) and the sacX-sacY operon (sacX leader RNA), causes transcription antitermination (in presence of sucrose)

Parent categories: Information processing > Regulation of gene expression > Transcription factors and their control
